Pathway: fatty acid biosynthesis
Organism: Caulobacter sp. (strain K31)

Class: Lipid metabolism

Member: 3-hydroxydecanoyl-[acyl-carrier-protein] dehydratase, gene fabA (Caul_5060), UniProt B0T7B6, EC 4.2.1.59, 5.3.3.14
  a (3R)-hydroxyacyl-[ACP] = a (2E)-enoyl-[ACP] + H2O [RHEA:13097]
  (3R)-hydroxydecanoyl-[ACP] = (2E)-decenoyl-[ACP] + H2O [RHEA:41860]
  (2E)-decenoyl-[ACP] = (3Z)-decenoyl-[ACP] [RHEA:23568]
  Location: Cytoplasm
  Evidence for the pathway: by sequence model
